A KEGG ortholog group

[Reactions catalysed]
  Coumermic acid + 2 dTDP-5-dimethyl-L-lyxose + 2 S-Adenosyl-L-methionine <=> Coumermycin D + 2 dTDP + 2 S-Adenosyl-L-homocysteine (R06767)
  Demethyldecarbamoylnovobiocin + S-Adenosyl-L-methionine <=> Decarbamoylnovobiocin + S-Adenosyl-L-homocysteine (R06771)
  Novclobiocin 105 + S-Adenosyl-L-methionine <=> Novclobiocin 104 + S-Adenosyl-L-homocysteine (R06774)

[Pathways]
  Novobiocin biosynthesis (map00401)
  Metabolic pathways (map01100)
  Biosynthesis of secondary metabolites (map01110)

[Functional classification]
  Enzymes > 2. Transferases > 2.1  Transferring one-carbon groups > 2.1.1  Methyltransferases > 2.1.1.285  this ortholog

This ortholog is demethyldecarbamoylnovobiocin O-methyltransferase.
KEGG ortholog K12712
Symbol: novP, cloP, couP
EC: 2.1.1.285

[References]
  Steffensky M et al. Identification of the novobiocin biosynthetic gene cluster of Streptomyces spheroides NCIB 11891. Antimicrob Agents Chemother 44:1214-22 (2000) doi:10.1128/AAC.44.5.1214-1222.2000
  Pojer F et al. Molecular cloning and sequence analysis of the clorobiocin biosynthetic gene cluster: new insights into the biosynthesis of aminocoumarin antibiotics. Microbiology 148:3901-11 (2002) doi:10.1099/00221287-148-12-3901
  Freel Meyers CL et al. Assembly of dimeric variants of coumermycins by tandem action of the four biosynthetic enzymes CouL, CouM, CouP, and NovN. Biochemistry 43:15022-36 (2004) doi:10.1021/bi048457z
